13,16-docosadienoic acid
Rattus norvegicus, Comparative Toxicogenomics Database, MeSH C078401

Effects on cell and tissue processes:
- punicic acid inhibits the reaction [[sodium arsenite affects fatty acid homeostasis] which results in increased abundance of 13,16-docosadienoic acid], in Kidney (PMID 23422533)
- [sodium arsenite affects fatty acid homeostasis] which results in increased abundance of 13,16-docosadienoic acid, in Kidney (PMID 23422533)
